4-oxopentanoate degradation (MetaCyc pathway; reactions matched in BKMS-react)

1. (3S)-3-hydroxyacyl-CoA = trans-2(or 3)-enoyl-CoA + H2O
   enzyme: enoyl-CoA hydratase 2 (EC 4.2.1.119) [Homo sapiens HSD17B4; Mus musculus Hsd17b4; Saccharomyces cerevisiae S288C FOX2; Arabidopsis thaliana ECH2]; very-long-chain (3R)-3-hydroxyacyl-CoA dehydratase (EC 4.2.1.134) [Homo sapiens HACD1, HACD2, HACD3, HACD4; Mus musculus Hacd1, Hacd2, Hacd3, Hacd4; Saccharomyces cerevisiae S288C PHS1; Arabidopsis thaliana PAS2]; enoyl-CoA hydratase (EC 4.2.1.17) [Homo sapiens HADHA, ECHS1, EHHADH; Mus musculus Hadha, Echs1, Ehhadh; Escherichia coli K-12 fadB, fadJ, paaF; Arabidopsis thaliana AIM1, ECHIA, At4g16800, MFP2; Bacillus subtilis subsp. subtilis str. 168 fadB]; medium-chain-enoyl-CoA hydratase (EC 4.2.1.74); no enzyme assigned
   note: natural substrates, generic
   ids: KEGG R02685; MetaCyc ENOYL-COA-HYDRAT-RXN,RXN-19190,RXN-7699; BRENDA BR3387,BR48986,BS406348,BS419277
2. (3R)-3-hydroxypentanoyl-CoA + NADP+ = 3-oxopentanoyl-CoA + NADPH + H+
   enzyme: acetoacetyl-CoA reductase (EC 1.1.1.36)
   note: natural substrates
   ids: MetaCyc RXN-12560
3. 4-oxopentanoate + coenzyme A + ATP = 4-oxopentanoyl-CoA + AMP + diphosphate
   enzyme: medium-chain acyl-CoA ligase (EC 6.2.1.2) [Homo sapiens ACSM2A, ACSM2B, ACSF2, ACSL3, ACSL6, ACSM1, ACSM3, ACSM4, ACSM5, ACSM6; Mus musculus Acsf2, Acsl3, Acsl6, Acsm1, Acsm2, Acsm3, Acsm4, Acsm5; Arabidopsis thaliana AAE11, AAE7]
   note: natural substrates
   ids: MetaCyc RXN-19185
4. 4-hydroxypentanoate + coenzyme A + ATP = 4-hydroxypentanoyl-CoA + AMP + diphosphate
   enzyme: medium-chain acyl-CoA ligase (EC 6.2.1.2) [Homo sapiens ACSM2A, ACSM2B, ACSF2, ACSL3, ACSL6, ACSM1, ACSM3, ACSM4, ACSM5, ACSM6; Mus musculus Acsf2, Acsl3, Acsl6, Acsm1, Acsm2, Acsm3, Acsm4, Acsm5; Arabidopsis thaliana AAE11, AAE7]
   note: natural substrates
   ids: MetaCyc RXN-19192
5. CoA + 3-oxopentanoyl-CoA = acetyl-CoA + propanoyl-CoA
   enzyme: acetyl-CoA C-acyltransferase (EC 2.3.1.16) [Homo sapiens HADHB, SCP2, ACAA1, ACAA2; Mus musculus Hadhb, Scp2, Acaa1a, Acaa1b, Acaa2; Saccharomyces cerevisiae S288C POT1; Escherichia coli K-12 fadA, fadI; Arabidopsis thaliana KAT1, PED1, KAT5; Bacillus subtilis subsp. subtilis str. 168 fadA]; acetyl-CoA C-acetyltransferase (EC 2.3.1.9) [Homo sapiens ACAT2, ACAA1, ACAT1, ACAA2; Mus musculus Acat2, Acaa1a, Acaa1b, Acat1, Acaa2; Saccharomyces cerevisiae S288C ERG10; Escherichia coli K-12 atoB, yqeF; Arabidopsis thaliana ACCT1, ACCT2; Bacillus subtilis subsp. subtilis str. 168 mmgA]
   note: natural substrates
   ids: MetaCyc RXN-12561; BRENDA BS320551
6. 4-hydroxypentanoyl-CoA + NADP+ = 4-oxopentanoyl-CoA + NADPH + H+
   enzyme:  (EC 1.1.1.M44)
   note: natural substrates
   ids: MetaCyc RXN-19186
7. 4-hydroxypentanoyl-CoA + NAD+ = 4-oxopentanoyl-CoA + NADH + H+
   enzyme:  (EC 1.1.1.M44)
   note: natural substrates
   ids: MetaCyc RXN-19186_WOP
8. 4-hydroxypentanoyl-CoA + ATP = 4-(phosphooxy)pentanoyl-CoA + ADP + H+
   enzyme:  (EC 2.7.1.M16)
   note: natural substrates
   ids: MetaCyc RXN-19187
9. 4-(phosphooxy)pentanoyl-CoA = 3-pentenoyl-CoA + phosphate
   enzyme: no enzyme assigned
   note: natural substrates
   ids: MetaCyc RXN-19188
10. 3-pentenoyl-CoA = (2E)-pent-2-enoyl-CoA
   enzyme: no enzyme assigned
   note: natural substrates
   ids: MetaCyc RXN-19189
Gene names in square brackets are Swiss-Prot proteins with that EC number.